Curated chemical-gene interactions, Comparative Toxicogenomics Database
Organism: Mus musculus

The compound results in increased expression of protein:
- Sst (PMID 19878665)

The compound results in decreased expression of protein:
- Tnf (PMID 19878665)

Interactions in context:
- the compound promotes the reaction [lipopolysaccharide, E coli O55-B5 results in increased expression of IL10 protein] (PMID 19878665)
- TRPV1 gene mutant form inhibits the reaction [the compound promotes the reaction [lipopolysaccharide, E coli O55-B5 results in increased expression of IL10 protein]] (PMID 19878665)
- the compound inhibits the reaction [lipopolysaccharide, E coli O55-B5 results in increased expression of IL1B protein] (PMID 19878665)
- TRPV1 gene mutant form inhibits the reaction [the compound inhibits the reaction [lipopolysaccharide, E coli O55-B5 results in increased expression of IL1B protein]] (PMID 19878665)
- the compound inhibits the reaction [lipopolysaccharide, E coli O55-B5 results in increased expression of TNF protein] (PMID 19878665)
- TRPV1 gene mutant form inhibits the reaction [the compound inhibits the reaction [lipopolysaccharide, E coli O55-B5 results in increased expression of TNF protein]] (PMID 19878665)
- TRPV1 results in increased susceptibility to the compound (PMID 19878665)

Compound: 1-(2-(1-adamantyl)ethyl)-1-pentyl-3-(3-(4-pyridyl)propyl)urea (MeSH C530925)
